SNORA40 (Homo sapiens): relations recorded in Comparative Toxicogenomics Database

SNORA40 is affected by benzo[a]pyrene [PMID 27901495]; cisplatin [PMID 27392435].